Regulon: TPP regulon
Species: Vibrio splendidus LGP32
Database: RegPrecise 3
Biological process: Thiamine biosynthesis
Effector: Thiamine pyrophosphate
Regulator family: RF00059
Regulog: TPP - Vibrionales
Regulator type: RNA regulatory element
Size: 15 genes in 3 operons
Method: comparative genomics reconstruction; positions are relative to the first gene's start codon

Regulated operons:
Operon thiC-thiE-thiF-thiS-thiG-thiH
  Element: ATCGAACTTGTCGGA... at -229 (score 80.3)
  thiC (VS_3098): Thiamin biosynthesis protein ThiC
  thiE (VS_3097): Thiamin-phosphate pyrophosphorylase (EC 2.5.1.3)
  thiF (VS_3096): Sulfur carrier protein adenylyltransferase ThiF
  thiS (VS_3095): Sulfur carrier protein ThiS
  thiG (VS_3094): Thiazole biosynthesis protein ThiG
  thiH (VS_3093): Thiazole biosynthesis protein ThiH
Operon thiD-thiZ-thiX-thiY-tenA-thiM
  Element: CTATCAATAGTCGGG... at -209 (score 68.9)
  thiD (VS_II1090): Phosphomethylpyrimidine kinase (EC 2.7.4.7)
  thiZ (VS_II1089): Hydroxymethylpyrimidine ABC transporter, ATPase component
  thiX (VS_II1088): Hydroxymethylpyrimidine ABC transporter, transmembrane component
  thiY (VS_II1087): Hydroxymethylpyrimidine ABC transporter, substrate-binding component
  tenA (VS_II1086): Thiaminase II (EC 3.5.99.2)
  thiM (VS_II1085): Hydroxyethylthiazole kinase (EC 2.7.1.50)
Operon thiB-thiP-thiQ
  Element: TGAACACTCATCGGG... at -174 (score 57.9)
  thiB (VS_2767): Thiamin ABC transporter, substrate-binding component
  thiP (VS_2766): Thiamin ABC transporter, transmembrane component
  thiQ (VS_2765): Thiamin ABC transporter, ATPase component
